STXBP5L (syntaxin binding protein 5L)
Homo sapiens, PhosphoSitePlus regulatory sites

UniProt: Q9Y2K9

Modified sites with a known effect (9):
- S763 phosphorylation: CTSPTSQsCSSGKRL | function: protein degradation | note: ; in a multiple residue S->D  mutant | PMID 25002582
- S766 phosphorylation: PTSQSCSsGKRLSSA | function: protein degradation | note: ; in a multiple residue S->D  mutant | PMID 25002582
- S771 phosphorylation: CSSGKRLsSADVSKV | function: protein degradation | note: ; in a multiple residue S->D  mutant | PMID 25002582
- S772 phosphorylation: SSGKRLSsADVSKVN | function: protein degradation | note: ; in a multiple residue S->D  mutant | PMID 25002582
- S800 phosphorylation: SAACMEIsLPVTTEE | function: protein degradation | note: ; in a multiple residue S->D  mutant | PMID 25002582
- S812 phosphorylation: TEENRENsYNRSRSS | domain Lgl_C | function: protein degradation | note: ; in a multiple residue S->D  mutant | PMID 25002582
- S820 phosphorylation: YNRSRSSsISSIDKD | domain Lgl_C | function: protein degradation | note: ; in a multiple residue S->D  mutant | PMID 25002582
- S822 phosphorylation: RSRSSSIsSIDKDSK | domain Lgl_C | function: protein degradation | note: ; in a multiple residue S->D  mutant | PMID 25002582
- S823 phosphorylation: SRSSSISsIDKDSKE | domain Lgl_C | function: protein degradation | note: ; in a multiple residue S->D  mutant | PMID 25002582
